Organism: Bos taurus
Type: enzyme
EC: 6.1.1.21
General function: Translation, ribosomal structure and biogenesis

Associated metabolites
L-Histidine

Pathways
Histidine Metabolism (SMP0087219)

Protein: Probable histidyl-tRNA synthetase, mitochondrial (gene HARS2, UniProt A5D7V9, BMDBP01136)